Activation of IGF-2R stimulates cardiomyocyte hypertrophy in the late gestation sheep fetus
Activation of IGF-2R stimulates cardiomyocyte hypertrophy in the late gestation sheep fetus. Kimberley C W Wang, et al. J Physiol. 2012 Nov 1;590(Pt 21):5425-5437. PMC3515828, F8

Activation of the IGF-2R with Leu27IGF2 in vivo did not change the amount of downstream proteins in the Gαq signalling pathway. However, there was an upregulation of the Gαs pathway as indicated by increased amounts of phospho-PKA α/β/γ catalytic subunits. ↑, increased protein expression compared with control fetuses; ↓, decreased protein expression compared with control fetuses; ↔, no changes in protein expression compared with control fetuses; p, protein phosphorylation.
